Protein lipoylation via endogenous pathway in Neisseria meningitidis serogroup C / serotype 2a (strain ATCC 700532 / DSM 15464 / FAM18)

Class: Protein modification

Sub-pathway: protein N(6)-(lipoyl)lysine from octanoyl-[acyl-carrier-protein]
Step 1 of 2: Octanoyltransferase, gene lipB (NMC1111), UniProt A1KU21, EC 2.3.1.181
  octanoyl-[ACP] + L-lysyl-[protein] = N(6)-octanoyl-L-lysyl-[protein] + holo-[ACP] + H(+) [RHEA:17665]
  Location: Cytoplasm
  Function: Catalyzes the transfer of endogenously produced octanoic acid from octanoyl-acyl-carrier-protein onto the lipoyl domains of lipoate-dependent enzymes. Lipoyl-ACP can also act as a substrate although octanoyl-ACP is likely to be the physiological substrate.
  Evidence for the pathway: by sequence model
